Curated model of A. baumannii AB0057 (BioModels MODEL2406250011): Bile acid synthesis
Organism: Acinetobacter baumannii AB0057
2 reactions and 6 genes.

- choloyl-CoA(4-) + H2O → Cholate + CoA + H+ in the cytoplasm. Palmitoyl Coenzyme A Hydrolase, encoded by g.1744.peg.62 or g.1744.peg.414. MetaNetX MNXR103558.
- NAD+ + 5beta-cholestane-3alpha,7alpha,26-triol ⇌ H+ + NADH + 3alpha,7alpha-dihydroxy-5beta-cholestan-26-al in the cytoplasm. Alcohol dehydrogenase Bile acid biosynthesis EC:1.1.1.1, encoded by g.1744.peg.2509 or g.1744.peg.3041 or g.1744.peg.1900 or g.1744.peg.1190. MetaNetX MNXR105375.

Genes: g.1744.peg.62, g.1744.peg.414, g.1744.peg.2509, g.1744.peg.3041, g.1744.peg.1900, g.1744.peg.1190